Reaction: Reduced DHOD + orotate + menadione = Oxidized DHOD-orotate-menadiol complex
Not balanced or not checked.

The same reaction in each source database:
- SABIO-RK: Orotate + Menadione + Reduced DHOD = Oxidized DHOD-orotate-menadiol complex

Names: dihydroorotate dehydrogenase (quinone)
EC numbers: 1.3.5.2 (dihydroorotate dehydrogenase (quinone))
Source identifiers: SABIO-RK 15967
MetaNetX MNXR195323
